Reaction: 5,6,7,8-tetrahydrobiopterin:NADP+ oxidoreductase
KEGG reaction R01812

Equation
Tetrahydrobiopterin + 2 NADP+ <=> Biopterin + 2 NADPH + 2 H+

Compounds
  NADPH (C00005, C21H30N7O17P3)
  NADP+ (C00006, C21H29N7O17P3)
  H+ (C00080, H)
  Tetrahydrobiopterin (C00272, C9H15N5O3)
  Biopterin (C06313, C9H11N5O3)

Substrate-product pairs
  NADPH / NADP+ (RC00001)
  Tetrahydrobiopterin / Biopterin (RC00601)

Pathways
  Folate biosynthesis (map00790)
  Metabolic pathways (map01100)
  Biosynthesis of cofactors (map01240)

Enzymes
  pteridine reductase (EC 1.5.1.33)

Orthologs
  pteridine reductase (PTR1, K03793)

Cross-references
  RHEA: 19512
